MIBiG BGC0002000: setomimycin

Organism: Streptomyces aurantiacus JA 4570 (NCBI taxon 1286094)
Biosynthetic class: PKS
Locus: NZ_AOPZ01000074.1, positions 2057-14558
Annotation: completeness unknown, quality questionable.

Compounds
- setomimycin: C34H28O9, 580.1733 Da; SMILES CC1=CC(=O)C2=C(C3=C(C=CC=C3O)C(=C2C1C(=O)C)C4=C5C(C(CC(=O)C5=C(C6=C4C=CC=C6O)O)(C)O)C(=O)C)O; bioactivity: antibacterial, cytotoxic; database ids pubchem:198523

Genes, in cluster order
- STRAU_RS10340 (WP_016640227.1; 504 aa, + strand): DHA2 family efflux MFS transporter permease subunit. predicted role: transport
- STRAU_RS38955 (WP_158692054.1; 217 aa, + strand): TcmI family type II polyketide cyclase. predicted role: biosynthetic, additional
- STRAU_RS10350 (WP_016640229.1; 142 aa, + strand): nuclear transport factor 2 family protein
- STRAU_RS10355 (WP_078621122.1; 269 aa, + strand): response regulator transcription factor. predicted role: regulatory
- STRAU_RS10360 (WP_016640231.1; 382 aa, + strand): cytochrome P450. predicted role: biosynthetic, additional; domains p450
- STRAU_RS10365 (WP_037658546.1; 64 aa, + strand): (4Fe-4S)-binding protein. predicted role: other
- STRAU_RS10370 (WP_016640233.1; 156 aa, - strand): nuclear transport factor 2 family protein
- STRAU_RS41390 (92 aa, + strand): TcmI family type II polyketide cyclase
- STRAU_RS41395 (WP_037658559.1; 110 aa, + strand): TcmI family type II polyketide cyclase. predicted role: biosynthetic, additional
- STRAU_RS10380 (WP_037658548.1; 423 aa, + strand): beta-ketoacyl-[acyl-carrier-protein] synthase family protein. predicted role: biosynthetic; domain order PKS_KS(Iterative-KS); EC 2.3.1.-
- STRAU_RS10385 (WP_037658550.1; 398 aa, + strand): ketosynthase chain-length factor. predicted role: biosynthetic; domain order PKS_KS(Iterative-KS)
- STRAU_RS10390 (WP_016640237.1; 88 aa, + strand): acyl carrier protein. predicted role: biosynthetic, additional; domain order ACP
- fabG (STRAU_RS10395, WP_016640238.1; 261 aa, + strand): 3-oxoacyl-ACP reductase FabG. predicted role: biosynthetic, additional; domain order PKS_KR; EC 1.1.1.100
- STRAU_RS10400 (WP_016640239.1; 321 aa, + strand): aromatase/cyclase. predicted role: biosynthetic, additional; domain order Polyketide_cyc2 - Polyketide_cyc2
- STRAU_RS10405 (WP_016640240.1; 304 aa, + strand): alpha/beta fold hydrolase. predicted role: biosynthetic, additional; domains PF00561, Abhydrolase_6

References: PMID 721705, PMID 24746278